# RNA helicases DDX5/DDX17
Type: complex
Organism: Homo sapiens
Identifier: SIGNOR-C34
Members: DDX5, DDX17

Targets:
RNA helicases DDX5/DDX17 (complex) up-regulates MYOD1 by binding. PMID 17011493
RNA helicases DDX5/DDX17 (complex) up-regulates the activity of NFAT5 by binding. PMID 22266867